Drug: Levobupivacaine (INN)
KEGG drug D08116
Also called: Novabupi (TN)

[Properties]
Formula: C18H28N2O
Exact mass: 288.2202
Mol weight: 288.43

[Efficacy]
Anesthetic (local)

[Targets]
SCN1A
SCN2A
SCN3A
SCN4A
SCN5A
SCN8A
SCN9A
SCN10A
SCN11A

[Pathways of the targets]
Dopaminergic synapse (hsa04728)

[Metabolism]
Enzyme: CYP3A4, CYP1A2

[Class]
Neuropsychiatric agent
DG02030  Anesthetics
DG01675  Local anesthetic
DG01673  Amide type local anesthetic
Metabolizing enzyme substrate
DG01892  CYP1A2 substrate
DG01633  CYP3A/CYP3A4 substrate
DG02913  CYP3A4 substrate

[Classification]
Anatomical Therapeutic Chemical (ATC) classification > N NERVOUS SYSTEM > N01 ANESTHETICS > N01B ANESTHETICS, LOCAL > N01BB Amides > N01BB10 Levobupivacaine
Drug groups > Neuropsychiatric agent > DG02030  Anesthetics > DG01675  Local anesthetic > DG01673  Amide type local anesthetic > DG00807  Levobupivacaine
Drug groups > Metabolizing enzyme substrate > DG01892  CYP1A2 substrate > DG00807  Levobupivacaine
Drug groups > Metabolizing enzyme substrate > DG01633  CYP3A/CYP3A4 substrate > DG02913  CYP3A4 substrate > DG00807  Levobupivacaine
Target-based classification of drugs > Ion channels > Voltage-gated ion channels > Sodium channels > SCN1A
Target-based classification of drugs > Ion channels > Voltage-gated ion channels > Sodium channels > SCN2A
Target-based classification of drugs > Ion channels > Voltage-gated ion channels > Sodium channels > SCN3A
Target-based classification of drugs > Ion channels > Voltage-gated ion channels > Sodium channels > SCN4A
Target-based classification of drugs > Ion channels > Voltage-gated ion channels > Sodium channels > SCN5A
Target-based classification of drugs > Ion channels > Voltage-gated ion channels > Sodium channels > SCN8A
Target-based classification of drugs > Ion channels > Voltage-gated ion channels > Sodium channels > SCN9A
Target-based classification of drugs > Ion channels > Voltage-gated ion channels > Sodium channels > SCN10A
Target-based classification of drugs > Ion channels > Voltage-gated ion channels > Sodium channels > SCN11A
Drug metabolizing enzymes and transporters [br08309.html] > Drug metabolizing enzymes

[Comment]
Same as: C07887
ATC code: N01BB10
Chemical structure group: DG00807
Product (DG00807): D01287<JP>

[Cross-references]
CAS: 27262-47-1
PubChem: 96024806
ChEBI: 6149
PDB-CCD: OJ0[PDBj]
LigandBox: D08116
J-GLOBAL: J153.469F
